MNXR167148: reaction in the MetaNetX namespace

Reaction: a 1-O-(1Z-alkenyl)-2-acyl-sn-glycerol + phosphate = 1-O-(1Z-alkenyl)-2-acyl-sn-glycero-3-phosphate + H2O
Mass and charge balanced.
Compounds:
- a 1-O-(1Z-alkenyl)-2-acyl-sn-glycerol (MNXM1107165; chebi:77296), C6H8O4*2, charge 0, SMILES [*]/C=C\OC[C@H](CO)OC([*])=O
- phosphate (MNXM9; chebi:43474), HO4P, charge -2, SMILES [H]OP(=O)([O-])[O-]
- 1-O-(1Z-alkenyl)-2-acyl-sn-glycero-3-phosphate (MNXM1107264; chebi:77284), C6H7O7P*2, charge -2, SMILES [*]/C=C\OC[C@H](COP(=O)([O-])[O-])OC([*])=O
- H2O (WATER; mnx:WATER), H2O, charge 0, SMILES [H]O[H]

The same reaction in each source database:
- Rhea 36211: 1-O-(1Z-alkenyl)-2-acyl-sn-glycero-3-phosphate + H2O = a 1-O-(1Z-alkenyl)-2-acyl-sn-glycerol + phosphate
